Differential methylation network of schizophrenia
Epigenetic profiling of human brain differential DNA methylation networks in schizophrenia. Sheng-An Lee, et al. BMC Med Genomics. 2016;9(Suppl 3):68. PMC5260790, Fig. 3

The differential methylation network of schizophrenia. The schizophrenic differential methylation network (SDMN) was generated by QQPPI of schizophrenic differential methylated genes (SDMGs) with underlying pathway enrichment. Among those SDMGs, there are 10 hypermethylated promoters in SDMN including GNA13, CAPNS1, GABPB2, GIT2, LEFTY1, NDUFA10, MIOS, MPHOSPH6, PRDM14 and RFWD2. They represent the key roles in modulating specific regulatory functions in schizophrenia. The thick lines represent the protein-protein interactions, the thin lines are binary relations (such as biochemical reactions) between genes in Pathway Commons. The zig-zag lines stand for both protein-protein interactions and binary relations. The green and red nodes stand for hypo- and hypermethylated genes respectively. The yellow nodes are depicted as hypermethylated promoters. The V-arrow nodes are depicted as under-expression genes and the triangular nodes are depicted as over-expression genes

Possible Homo sapiens genes, matched automatically to the figure's text: PRDM14, DLGAP2, EEFSEC, RCOR3, NPPC, GTF3A, SUCLG1, AKAP10, ATG7, NPR1, ADAM10, HNRNPU, ARHGAP39, MNT, MGME1, INPP4B, FUS, TLE4, RHOG, BATF3, STAU2, GPR37, FPGS, RSPO2, HOXC13, CDC73, BACE2, BLM, GNA13, RNF123, TCF7, MED4, CLCN2, DIS3L2, HHIPL2, CDC50A, RNF213, RAMP1, ZNF830, NDUFA10, NDUFA6, GIT2, SUGP1, PRKCB, HOXA11, PTPRN2, KLHL20, HDAC4, HOXA1, FASN, ANKRD11, IRF2BPL, IRF2, POLR2H, MIOS, GABPB2, ZNF322, CAPNS1, MAP3K7, BMF, NAA30, DCAF10, RPL27, P2RX6, GNB2, ASNS, LRRC41, TBP, EDRF1, AP4E1, ELK3, AGL, CAMK2G, FOSL2, DDX47, MYH10, CPNE3, RBM14-RBM4, SMO, ZC3H10, EIF4EBP1, TMOD3, TUBB, SHH, ITPR1, MPHOSPH6, PROX2, PAOX, NPHP4, AATF, PARK7, STIP1, CD320
